Mllt1 (MGI:MGI:1927238)
GO-CAM causal activity model. Organism: Mus musculus.

Annotated activities:
- Mllt1 acts causally upstream of or within negative regulation of protein kinase activity (input Btk) [direct assay: PMID 11007757]
- Mllt1 has protein binding; input Btk [physical interaction: PMID 11007757]
Other statements:
- Mllt1 (located in nucleus) [direct assay: PMID 11007757]